Caption: GA biosynthesis (A) and signaling (B) pathways in A. thaliana. GAs are synthesized in plastids, the endoplasmic reticulum (ER), and the cytosol. There are several steps in the methylerythritol phosphate (MEP) pathway: geranyl geranyl diphosphate (GGDP) is converted to ent-copalyl diphosphate (ent-CPD) by ent-copalyl diphosphate synthase (CPS); ent-CDP is converted to ent-kaurene by ent-kaurene synthase (KS); ent-kaurene is converted through ent-kaurenol, ent-kaurenal to ent-kaurenoic acid by ent-kaurene oxidase (KO); ent-kaurenoic acid is converted to GA12-aldehyde (through the ent-7a-hydroxykaurenoic acid) by ent-kaurene acid oxidase (KAO). GA12-aldehyde is converted to GA12 by KAO and GA12 to GA53 by gibberellin 13-oxidase (GA13ox). GA12 and GA53 are processed to the bioactive GAs by oxidations on C-20 and C-3, which is accomplished by GA 20-oxidase (GA20ox) and GA 3-oxidase (GA3ox). The binding of DELLAs by the GA-GID1 (GA INSENSITIVE DWARF1) complex increases their affinity for the SCFSLY1 E3 ubiquitin ligases, and polyubiquitin chain-labeled proteins are degraded by 26S proteasome. These events lead to the activation/unblocking of specific transcription factors that interact with the promoters to regulate GA-response genes. According to [,,].
Paper: Comprehensive Insight into Gibberellin- and Jasmonate-Mediated Stamen Development. Katarzyna Marciniak, et al. Genes (Basel). 2019 Oct;10(10):811. PMC6827089, F4
Pathway figure: GA biosynthesis (A) and signaling (B) pathways in A
